MNXR97642: DTDP transport via dADP antiport

Reaction: dTDP (MNXM152) [side 1] + dADP (MNXM735047) [side 2] = dTDP (MNXM152) [side 2] + dADP (MNXM735047) [side 1]
Mass and charge balanced. Transport between compartments.
Compounds:
- dTDP (MNXM152; chebi:58369), C10H13N2O11P2, charge -3, SMILES CC1=CN([C@H]2C[C@H](O)[C@@H](COP(=O)([O-])OP(=O)([O-])[O-])O2)C(=O)NC1=O
- dADP (MNXM735047; chebi:57667), C10H12N5O9P2, charge -3, SMILES NC1=NC=NC2=C1N=CN2[C@H]1C[C@H](O)[C@@H](COP(=O)([O-])OP(=O)([O-])[O-])O1

The same reaction in each source database:
- BiGG DNDPt24m (DTDP transport via dADP antiport): DADP C10H12N5O9P2 [cytosol] + DTDP C10H13N2O11P2 [mitochondrion] = DTDP C10H13N2O11P2 [cytosol] + DADP C10H12N5O9P2 [mitochondrion]
- BiGG DNDPt9m (DADP transport via dTDP antiport): DTDP C10H13N2O11P2 [cytosol] + DADP C10H12N5O9P2 [mitochondrion] = DADP C10H12N5O9P2 [cytosol] + DTDP C10H13N2O11P2 [mitochondrion]
- VMH DNDPt24m: dADP [mitochondrion] + dTDP [cytosol] => dADP [cytosol] + dTDP [mitochondrion]
- VMH DNDPt9m: dADP [cytosol] + dTDP [mitochondrion] => dADP [mitochondrion] + dTDP [cytosol]
